Caption: During metabolic stress, SIRT1 translocate from nucleus to cytoplasm and activates the cellular energy sensing enzyme AMPK that stimulates catabolic processes such as glucose uptake and beta oxidation and decreases anabolic processes such as protein and fatty acid synthesis. AMPK then phosphorylate ACC1 and inactivates it so that the fatty acid synthesis is inhibited. ACC1 converts mitochondrial acetyl CoA to malonyl CoA (cytoplasmic), and fatty acid synthase (FASN) converts malonyl CoA to palmitate in multiple steps that enters the Fatty acid oxidation pathway in the mitochondria. Acetyl-coA pathway appears to centrally coordinate both mitochondrial function and cellular metabolism.
Paper: Sirtuin 1 regulates mitochondrial function and immune homeostasis in respiratory syncytial virus infected dendritic cells. Srikanth Elesela, et al. PLoS Pathog. 2020 Feb;16(2):e1008319. PMC7046194, F8
Pathway figure: Sirtuin 1 regulates mitochondrial function and immune homeostasis in respiratory syncytial virus infected dendritic cells
